Transformation of the biochemical disturbance along the cell transformation pathway into the biophysical pathological states
Mitochondrial Dysfunction and Disturbed Coherence: Gate to Cancer. Jiří Pokorný, et al. Pharmaceuticals (Basel). 2015 Dec;8(4):675-695. PMC4695805, F3

Transformation of the biochemical disturbance along the cell transformation pathway into the biophysical pathological states. Mitochondria transport protons into the intermembrane space, and their diffusion into cytosol leads to generation of a strong static electric field and water ordering. The strong static electric field shifts also vibrations in microtubules into a highly nonlinear region. The decrease of oxidative metabolism results in changes of the intensity of the static electric field and changes of water ordering. The water ordering depends on pH factor and also on the static electric field (). Energy is supplied to microtubules by hydrolysis of GTP upon β-tubulin polymerization, through motion of motor proteins, and by nonlinear transfer from the higher frequency oscillations.
